Pentose phosphate pathway in Methylorubrum populi (strain ATCC BAA-705 / NCIMB 13946 / BJ001) (Methylobacterium populi)

Class: Carbohydrate degradation

Sub-pathway: D-ribose 5-phosphate from D-ribulose 5-phosphate (non-oxidative stage)
Step 1 of 1: Ribose-5-phosphate isomerase A, gene rpiA (Mpop_2254), UniProt B1Z896, EC 5.3.1.6
  aldehydo-D-ribose 5-phosphate = D-ribulose 5-phosphate [RHEA:14657]
  Function: Catalyzes the reversible conversion of ribose-5-phosphate to ribulose 5-phosphate.
  Evidence for the pathway: by sequence model
